G cgb00670 in Corynebacterium glutamicum ATCC 13032
Subsystem of iCBG21FR (BioModels MODEL2102050001), a genome-scale metabolic model of Corynebacterium glutamicum ATCC 13032. It holds 16 reactions and 14 genes.

- ATP + Acetate <-> ADP + Acetyl phosphate in the cytosol. Acetate kinase (EC 2.7.2.15, 2.7.2.1), encoded by lcl_NC_006958_1_prot_WP_003853648_1_2634 or lcl_NC_006958_1_prot_WP_003862874_1_2627.
- Folate + NADPH + H+ -> 7,8-Dihydrofolate + NADP+ in the cytosol. Folate reductase (EC 1.5.1.3), encoded by lcl_NC_006958_1_prot_WP_011013924_1_819.
- 7,8-Dihydrofolate + H+ + NADPH <-> 5,6,7,8-Tetrahydrofolate + NADP+ in the cytosol. Dihydrofolate reductase (EC 1.5.1.3), encoded by lcl_NC_006958_1_prot_WP_011013924_1_819.
- 10-Formyltetrahydrofolate + 5-Amino-1-(5-Phospho-D-ribosyl)imidazole-4-carboxamide <-> 5-Formamido-1-(5-phospho-D-ribosyl)imidazole-4-carboxamide + 5,6,7,8-Tetrahydrofolate in the cytosol. Phosphoribosylaminoimidazolecarboxamide formyltransferase (EC 2.1.2.3), encoded by lcl_NC_006958_1_prot_WP_011013935_1_837.
- H2O + IMP <-> 5-Formamido-1-(5-phospho-D-ribosyl)imidazole-4-carboxamide in the cytosol. IMP cyclohydrolase (EC 2.1.2.3, 3.5.4.10), encoded by lcl_NC_006958_1_prot_WP_011013935_1_837.
- 5,6,7,8-Tetrahydrofolate + L-Serine <-> 5,10-Methylenetetrahydrofolate + Glycine + H2O in the cytosol. Glycine hydroxymethyltransferase, reversible (EC 2.1.2.1), encoded by lcl_NC_006958_1_prot_WP_003856790_1_966.
- 5,10-Methylenetetrahydrofolate + NADP+ <-> 5,10-Methenyltetrahydrofolate + NADPH in the cytosol. Methylenetetrahydrofolate dehydrogenase (NADP) (EC 1.5.1.5), encoded by lcl_NC_006958_1_prot_WP_003860764_1_626.
- H2O + 5,10-Methenyltetrahydrofolate <-> H+ + 10-Formyltetrahydrofolate in the cytosol. Methenyltetrahydrofolate cyclohydrolase (EC 1.5.1.15, 3.5.4.9), encoded by lcl_NC_006958_1_prot_WP_003860764_1_626.
- H2O + 10-Formyltetrahydrofolate -> H+ + 5,6,7,8-Tetrahydrofolate + Formate in the cytosol. Formyltetrahydrofolate deformylase (EC 3.5.1.10), encoded by lcl_NC_006958_1_prot_WP_011013616_1_373.
- ATP + Formate + N1-(5-Phospho-D-ribosyl)glycinamide -> N2-Formyl-N1-(5-phospho-D-ribosyl)glycinamide + Phosphate + H+ + ADP in the cytosol. GAR transformylase-T (EC 2.1.2.-), encoded by lcl_NC_006958_1_prot_WP_003853648_1_2634.
- 5,10-Methylenetetrahydrofolate + NAD+ -> NADH + 5,10-Methenyltetrahydrofolate in the cytosol. Methylenetetrahydrofolate dehydrogenase  NAD (EC 1.5.1.15), encoded by lcl_NC_006958_1_prot_WP_003860764_1_626 or lcl_NC_006958_1_prot_WP_011013562_1_317.
- NADH + 5,10-Methylenetetrahydrofolate + 2 H+ -> 5-Methyltetrahydrofolate + NAD+ in the cytosol. 5,10-methylenetetrahydrofolate reductase (NADH) (EC 1.5.1.20), encoded by lcl_NC_006958_1_prot_WP_011014930_1_2064.
- 5-Methyltetrahydrofolate + L-Homocysteine -> H+ + 5,6,7,8-Tetrahydrofolate + L-Methionine in the cytosol. Methionine synthase (EC 2.1.1.13), encoded by lcl_NC_006958_1_prot_WP_003856473_1_2021 or lcl_NC_006958_1_prot_WP_011014411_1_1466.
- NADH + 5,10-Methylenetetrahydrofolate + 2 H+ -> 5-Methyltetrahydrofolate + NAD+ in the cytosol. 5,10-methylenetetrahydrofolate reductase (NADH) (EC 1.5.1.20), encoded by lcl_NC_006958_1_prot_WP_011014930_1_2064.
- 2 H+ + 5,10-Methylenetetrahydrofolate + NADPH -> NADP+ + 5-Methyltetrahydrofolate in the cytosol. 5 10 methylenetetrahydrofolatereductase  NADPH (EC 1.5.1.20), encoded by lcl_NC_006958_1_prot_WP_011014930_1_2064.
- DUMP + 5,10-Methylenetetrahydrofolate -> 7,8-Dihydrofolate + DTMP in the cytosol. Thymidylate synthase (EC 2.1.1.45), encoded by lcl_NC_006958_1_prot_WP_003862391_1_820 or lcl_NC_006958_1_prot_WP_011014793_1_1870 or lcl_NC_006958_1_prot_WP_011015590_1_2913.